One subsystem of Torres2019 - Contextualized P. pastoris GSMM under glucose growth and various oxygenation levels (BioModels MODEL1910040001), a genome-scale metabolic model of Komagataella pastoris: 69 reactions and 16 genes.

- H2O + Ceramide-1 (Sphinganine:n-C16:0) -> Hexadecanoate + Sphinganine in the cytosol. Ceramidase (cer1_16) (EC 3.5.1.23), encoded by COBRAProtein48 or COBRAProtein47.
- Sphinganine + Tetracosanoyl-CoA -> H+ + CoA + Ceramide-1 (Sphinganine:n-C24:0) in the cytosol. Ceramide-1 synthase (24C) (EC 2.3.1.24), encoded by COBRAProtein109 or COBRAProtein52.
- H2O + Ceramide-1 (Sphinganine:n-C24:0) -> Sphinganine + tetracosanoate in the cytosol. Ceramidase (cer1_24) (EC 3.5.1.23), encoded by COBRAProtein48 or COBRAProtein47.
- Sphinganine + Hexacosanoyl-CoA -> H+ + CoA + Ceramide-1 (Sphinganine:n-C26:0) in the cytosol. Ceramide-1 synthase (26C) (EC 2.3.1.24), encoded by COBRAProtein109 or COBRAProtein52.
- H2O + Ceramide-1 (Sphinganine:n-C26:0) -> Sphinganine + hexacosanoate in the cytosol. Ceramidase (cer1_26) (EC 3.5.1.23), encoded by COBRAProtein48 or COBRAProtein47.
- H+ + Oxygen + NADPH + Sphinganine -> H2O + NADP + Phytosphingosine in the cytosol. Phytosphingosine synthesis (EC 1.14.13.169), encoded by COBRAProtein91.
- Tetracosanoyl-CoA + Phytosphingosine -> H+ + CoA + Phytoceramide(C18:C24) in the cytosol. Ceramide-2 synthase (24C) (EC 2.3.1.24), encoded by COBRAProtein109 or COBRAProtein52.
- H+ + Oxygen + NADPH + Phytoceramide(C18:C24) -> H2O + NADP + Ceramide-3 (Phytosphingosine:n-C24:0OH) in the cytosol. Ceramide-3 synthase (24C), encoded by COBRAProtein70.
- phosphatidyl-1D-myo-inositol, yeast-specific + Ceramide-3 (Phytosphingosine:n-C24:0OH) -> 1,2-Diacylglycerol, yeast-specific + Inositol phosphorylceramide, ceramide-3 (24C), yeast-specific in the cytosol. Inositol phosphorylceramide synthase (ceramide-3, 24C), yeast-specific, encoded by COBRAProtein72.
- H2O + Inositol phosphorylceramide, ceramide-3 (24C), yeast-specific -> H+ + 1D-myo-Inositol 1-phosphate + Ceramide-3 (Phytosphingosine:n-C24:0OH) in the cytosol. inositol phosphorylceramide, ceramide-3 (24C) phospholipase C, encoded by COBRAProtein71.
- phosphatidyl-1D-myo-inositol, yeast-specific + Phytoceramide(C18:C24) -> 1,2-Diacylglycerol, yeast-specific + Inositol phosphorylceramide, ceramide-2 (24C), yeast-specific in the cytosol. Inositol phosphorylceramide synthase (ceramide-2, 24C), yeast-specific, encoded by COBRAProtein72.
- H2O + Inositol phosphorylceramide, ceramide-2 (24C), yeast-specific -> H+ + 1D-myo-Inositol 1-phosphate + Phytoceramide(C18:C24) in the cytosol. inositol phosphorylceramide, ceramide-2 (24C) phospholipase C, encoded by COBRAProtein71.
- H2O + Phytoceramide(C18:C24) -> tetracosanoate + Phytosphingosine in the cytosol. Ceramidase (cer2_24) (EC 3.5.1.23), encoded by COBRAProtein48 or COBRAProtein47.
- Hexacosanoyl-CoA + Phytosphingosine -> H+ + CoA + Phytoceramide(C18:C26) in the cytosol. Ceramide-2 synthase (26C) (EC 2.3.1.24), encoded by COBRAProtein109 or COBRAProtein52.
- H+ + Oxygen + NADPH + Phytoceramide(C18:C26) -> H2O + NADP + Ceramide-3 (Phytosphingosine:n-C26:0OH) in the cytosol. Ceramide-3 synthase (26C), encoded by COBRAProtein70.
- phosphatidyl-1D-myo-inositol, yeast-specific + Ceramide-3 (Phytosphingosine:n-C26:0OH) -> 1,2-Diacylglycerol, yeast-specific + Inositol phosphorylceramide, ceramide-3 (26C), yeast-specific in the cytosol. Inositol phosphorylceramide synthase (ceramide-3, 26C), yeast-specific, encoded by COBRAProtein72.
- H2O + Inositol phosphorylceramide, ceramide-3 (26C), yeast-specific -> H+ + 1D-myo-Inositol 1-phosphate + Ceramide-3 (Phytosphingosine:n-C26:0OH) in the cytosol. inositol phosphorylceramide, ceramide-3 (26C) phospholipase C, encoded by COBRAProtein71.
- phosphatidyl-1D-myo-inositol, yeast-specific + Phytoceramide(C18:C26) -> 1,2-Diacylglycerol, yeast-specific + Inositol phosphorylceramide, ceramide-2 (26C), yeast-specific in the cytosol. Inositol phosphoryceramide synthase (ceramide-2, 26C), yeast-specific, encoded by COBRAProtein72.
- H2O + Inositol phosphorylceramide, ceramide-2 (26C), yeast-specific -> H+ + 1D-myo-Inositol 1-phosphate + Phytoceramide(C18:C26) in the cytosol. inositol phosphorylceramide, ceramide-2 (26C) phospholipase C, encoded by COBRAProtein71.
- H2O + Phytoceramide(C18:C26) -> hexacosanoate + Phytosphingosine in the cytosol. Ceramidase (cer2_26) (EC 3.5.1.23), encoded by COBRAProtein48 or COBRAProtein47.
- ATP + Phytosphingosine -> H+ + ADP + Phytosphingosine 1-phosphate in the cytosol. sphingolipid long chain base kinase (phytosphingosine) (EC 2.7.1.91), encoded by COBRAProtein40.
- Phytosphingosine 1-phosphate -> Ethanolamine phosphate + 2-Hydroxy-hexadecanal in the cytosol. phytosphingosine phosphate lyase (EC 4.1.2.27), encoded by COBRAProtein69.
- ATP + Sphinganine -> H+ + ADP + Sphinganine 1-phosphate in the cytosol. sphingolipid long chain base kinase (sphinganine) (EC 2.7.1.91), encoded by COBRAProtein40.
- Sphinganine 1-phosphate -> Ethanolamine phosphate + Hexadecanal in the cytosol. sphinganine phosphate lyase (EC 4.1.2.27), encoded by COBRAProtein69.
- H+ + Oxygen + NADPH + Ceramide-1 (Sphinganine:n-C26:0) -> H2O + NADP + Phytoceramide(C18:C26) in the cytosol. Ceramide-1 hydroxylase (26C) (EC 1.14.13.169), encoded by COBRAProtein91.
- H+ + Oxygen + NADPH + Ceramide-1 (Sphinganine:n-C26:0) -> H2O + NADP + Ceramide-2' (Sphinganine:n-C26:0OH) in the cytosol. Ceramide-2' synthase (26C), encoded by COBRAProtein70.
- Ceramide-1 (Sphinganine:n-C26:0) + phosphatidyl-1D-myo-inositol, yeast-specific -> 1,2-Diacylglycerol, yeast-specific + Inositol phosphorylceramide, ceramide-1 (26C), yeast-specific in the cytosol. Inositol phosphorylceramide synthase (ceramide-1, 26C), yeast-specific, encoded by COBRAProtein72.
- H2O + Inositol phosphorylceramide, ceramide-1 (26C), yeast-specific -> H+ + 1D-myo-Inositol 1-phosphate + Ceramide-1 (Sphinganine:n-C26:0) in the cytosol. inositol phosphorylceramide, ceramide-1 (26C) phospholipase C, encoded by COBRAProtein71.
- H+ + Oxygen + NADPH + Ceramide-1 (Sphinganine:n-C24:0) -> H2O + NADP + Phytoceramide(C18:C24) in the cytosol. Ceramide-1 hydroxylase (24C) (EC 1.14.13.169), encoded by COBRAProtein91.
- H+ + Oxygen + NADPH + Ceramide-1 (Sphinganine:n-C24:0) -> H2O + NADP + Ceramide-2' (Sphinganine:n-C24:0OH) in the cytosol. Ceramide-2' synthase (24C), encoded by COBRAProtein70.
- Ceramide-1 (Sphinganine:n-C24:0) + phosphatidyl-1D-myo-inositol, yeast-specific -> 1,2-Diacylglycerol, yeast-specific + Inositol phosphorylceramide, ceramide-1 (24C), yeast-specific in the cytosol. Inositol phosphorylceramide synthase (ceramide-1, 24C), yeast-specific, encoded by COBRAProtein72.
- H2O + Inositol phosphorylceramide, ceramide-1 (24C), yeast-specific -> H+ + 1D-myo-Inositol 1-phosphate + Ceramide-1 (Sphinganine:n-C24:0) in the cytosol. inositol phosphorylceramide, ceramide-1 (24C) phospholipase C, encoded by COBRAProtein71.
- H2O + Ceramide-1 (Sphinganine:n-C18:0) -> octadecanoate + Sphinganine in the cytosol. Ceramidase (cer1_18) (EC 3.5.1.23), encoded by COBRAProtein48 or COBRAProtein47.
- H2O + Ceramide-1 (Sphinganine:n-C16:1) -> Hexadecanoate + sphingosine in the cytosol. Ceramidase (cer16d4) (EC 3.5.1.23), encoded by COBRAProtein48 or COBRAProtein47.
- ATP + sphingosine -> H+ + ADP + sphingosine 1-phosphate in the cytosol. Sphingosine kinase (EC 2.7.1.91), encoded by COBRAProtein40.
- sphingosine 1-phosphate -> Ethanolamine phosphate + Hexadecenal in the cytosol. Sphingosine phosphate lyase (EC 4.1.2.27), encoded by COBRAProtein69.
- H+ + NADPH + Hexadecenal -> NADP + Hexadecanal in the cytosol. hexadecanal:NADP+ delta2-oxidoreductase (EC 1.3.1.27), encoded by COBRAProtein64.
- H2O + Ceramide-1 (Sphinganine:n-C18:1) -> octadecanoate + sphingosine in the cytosol. Ceramidase (cer18d4) (EC 3.5.1.23), encoded by COBRAProtein48 or COBRAProtein47.
- H2O + sphingosine 1-phosphate -> Phosphate + sphingosine in the endoplasmic Reticulum. sphingoid base-phosphate phosphatase (sphingosine 1-phosphate), endoplasmic reticulum (EC 3.1.3.4), encoded by COBRAProtein68.
- phosphatidyl-1D-myo-inositol, yeast-specific + mannose-inositol phosphorylceramide, ceramide-1 (24C), yeast-specific -> 1,2-Diacylglycerol, yeast-specific + mannose-(inositol-P)2-ceramide, ceramide-1 (24C), yeast-specific in the cytosol. mannose-(inositol-P)2-ceramide synthase (ceramide-1, 24C), yeast-specific, encoded by COBRAProtein73.
- H2O + mannose-(inositol-P)2-ceramide, ceramide-1 (24C), yeast-specific -> H+ + Ceramide-1 (Sphinganine:n-C24:0) + Mannose-(inositol-P)2 in the cytosol. Mannose-(inositol-P)2-ceramide, ceramide-1 (24C) phospholipase C, encoded by COBRAProtein71.
- phosphatidyl-1D-myo-inositol, yeast-specific + mannose-inositol phosphorylceramide, ceramide-1 (26C), yeast-specific -> 1,2-Diacylglycerol, yeast-specific + mannose-(inositol-P)2-ceramide, ceramide-1 (26C), yeast-specific in the cytosol. mannose-(inositol-P)2-ceramide synthase (ceramide-1, 26C), yeast-specific, encoded by COBRAProtein73.
- H2O + mannose-(inositol-P)2-ceramide, ceramide-1 (26C), yeast-specific -> H+ + Ceramide-1 (Sphinganine:n-C26:0) + Mannose-(inositol-P)2 in the cytosol. Mannose-(inositol-P)2-ceramide, ceramide-1 (26C) phospholipase C, encoded by COBRAProtein71.
- phosphatidyl-1D-myo-inositol, yeast-specific + mannose-inositol phosphorylceramide, ceramide-2 (24C), yeast-specific -> 1,2-Diacylglycerol, yeast-specific + mannose-(inositol-P)2-ceramide, ceramide-2 (24C), yeast-specific in the cytosol. mannose-(inositol-P)2-ceramide synthase (ceramide-2, 26C), yeast specific, encoded by COBRAProtein73.
- H2O + mannose-(inositol-P)2-ceramide, ceramide-2 (24C), yeast-specific -> H+ + Phytoceramide(C18:C24) + Mannose-(inositol-P)2 in the cytosol. Mannose-(inositol-P)2-ceramide, ceramide-2 (24C) phospholipase C, encoded by COBRAProtein71.
- phosphatidyl-1D-myo-inositol, yeast-specific + mannose-inositol phosphorylceramide, ceramide-2 (26C), yeast-specific -> 1,2-Diacylglycerol, yeast-specific + mannose-(inositol-P)2-ceramide, ceramide-2 (26C), yeast-specific in the cytosol. mannose-(inositol-P)2-ceramide synthase (ceramide-2, 24C), yeast-specific, encoded by COBRAProtein73.
- H2O + mannose-(inositol-P)2-ceramide, ceramide-2 (26C), yeast-specific -> H+ + Phytoceramide(C18:C26) + Mannose-(inositol-P)2 in the cytosol. Mannose-(inositol-P)2-ceramide, ceramide-2 (26C) phospholipase C, encoded by COBRAProtein71.
- phosphatidyl-1D-myo-inositol, yeast-specific + mannose-inositol phosphorylceramide, ceramide-3 (24C), yeast-specific -> 1,2-Diacylglycerol, yeast-specific + mannose-(inositol-P)2-ceramide, ceramide-3 (24C), yeast-specific in the cytosol. mannose-(inositol-P)2-ceramide synthase (ceramide-3, 24C), yeast specific, encoded by COBRAProtein73.
- H2O + mannose-(inositol-P)2-ceramide, ceramide-3 (24C), yeast-specific -> H+ + Ceramide-3 (Phytosphingosine:n-C24:0OH) + Mannose-(inositol-P)2 in the cytosol. Mannose-(inositol-P)2-ceramide, ceramide-3 (24C) phospholipase C, encoded by COBRAProtein71.
- phosphatidyl-1D-myo-inositol, yeast-specific + mannose-inositol phosphorylceramide, ceramide-3 (26C) -> 1,2-Diacylglycerol, yeast-specific + mannose-(inositol-P)2-ceramide, ceramide-3 (26C), yeast-specific in the cytosol. mannose-(inositol-P)2-ceramide synthase (ceramide-3, 26C), yeast-specific, encoded by COBRAProtein73.
- H2O + mannose-(inositol-P)2-ceramide, ceramide-3 (26C), yeast-specific -> H+ + Ceramide-3 (Phytosphingosine:n-C26:0OH) + Mannose-(inositol-P)2 in the cytosol. Mannose-(inositol-P)2-ceramide, ceramide-3 (26C) phospholipase C, encoded by COBRAProtein71.
- H2O + mannose-inositol phosphorylceramide, ceramide-1 (24C), yeast-specific -> H+ + Ceramide-1 (Sphinganine:n-C24:0) + mannose-1D-myo-Inositol 1-phosphate in the cytosol. Mannose-inositol phosphorylceramide, ceramide-1 (24C) phospholipase C, encoded by COBRAProtein71.
- H2O + mannose-inositol phosphorylceramide, ceramide-1 (26C), yeast-specific -> H+ + Ceramide-1 (Sphinganine:n-C26:0) + mannose-1D-myo-Inositol 1-phosphate in the cytosol. Mannose-inositol phosphorylceramide, ceramide-1 (26C) phospholipase C, encoded by COBRAProtein71.
- H2O + mannose-inositol phosphorylceramide, ceramide-2 (24C), yeast-specific -> H+ + Phytoceramide(C18:C24) + mannose-1D-myo-Inositol 1-phosphate in the cytosol. Mannose-inositol phosphorylceramide, ceramide-2 (24C) phospholipase C, encoded by COBRAProtein71.
- H2O + mannose-inositol phosphorylceramide, ceramide-2 (26C), yeast-specific -> H+ + Phytoceramide(C18:C26) + mannose-1D-myo-Inositol 1-phosphate in the cytosol. Mannose-inositol phosphorylceramide, ceramide-2 (26C) phospholipase C, encoded by COBRAProtein71.
- H2O + mannose-inositol phosphorylceramide, ceramide-3 (24C), yeast-specific -> H+ + Ceramide-3 (Phytosphingosine:n-C24:0OH) + mannose-1D-myo-Inositol 1-phosphate in the cytosol. Mannose-inositol phosphorylceramide, ceramide-3 (24C) phospholipase C, encoded by COBRAProtein71.
- H2O + mannose-inositol phosphorylceramide, ceramide-3 (26C) -> H+ + Ceramide-3 (Phytosphingosine:n-C26:0OH) + mannose-1D-myo-Inositol 1-phosphate in the cytosol. Mannose-inositol phosphorylceramide, ceramide-3 (26C) phospholipase C, encoded by COBRAProtein71.
- H2O + Phytosphingosine 1-phosphate -> Phosphate + Phytosphingosine in the endoplasmic Reticulum. sphingoid base-phosphate phosphatase (phytosphingosine 1-phosphate), endoplasmic reticulum (EC 3.1.3), encoded by COBRAProtein68.
- Tetracosanoyl-CoA + Phytosphingosine -> H+ + CoA + Phytoceramide(C18:C24) in the endoplasmic Reticulum. Ceramide-2 synthase (24C), endoplasmic reticular, encoded by COBRAProtein109 or COBRAProtein48.
- H+ + CoA + Phytoceramide(C18:C24) -> Tetracosanoyl-CoA + Phytosphingosine in the endoplasmic Reticulum. alkaline ceramidase (ceramide-2), endoplasmic reticulum (EC 3.5.1.23), encoded by COBRAProtein48.
- Hexacosanoyl-CoA + Phytosphingosine -> H+ + CoA + Phytoceramide(C18:C26) in the endoplasmic Reticulum. Ceramide-2 synthase (26C), endoplasmic reticular, encoded by COBRAProtein109 or COBRAProtein48.
- H+ + CoA + Phytoceramide(C18:C26) -> Hexacosanoyl-CoA + Phytosphingosine in the endoplasmic Reticulum. alkaline ceramidase (ceramide-2), endoplasmic reticulum (EC 3.5.1.23), encoded by COBRAProtein48.
- Sphinganine + Hexacosanoyl-CoA -> H+ + CoA + Ceramide-1 (Sphinganine:n-C26:0) in the endoplasmic Reticulum. Ceramide-1 synthase (26C), endoplasmic reticular (EC 2.3.1.24), encoded by COBRAProtein109 or COBRAProtein48.
- H+ + CoA + Ceramide-1 (Sphinganine:n-C26:0) -> Sphinganine + Hexacosanoyl-CoA in the endoplasmic Reticulum. alkaline ceramidase (ceramide-1), endoplasmic reticulum (EC 3.5.1.23), encoded by COBRAProtein48.
- Sphinganine + Tetracosanoyl-CoA -> H+ + CoA + Ceramide-1 (Sphinganine:n-C24:0) in the endoplasmic Reticulum. Ceramide-1 synthase (24C), endoplasmic reticular (EC 2.3.1.24), encoded by COBRAProtein109 or COBRAProtein48.
- H+ + CoA + Ceramide-1 (Sphinganine:n-C24:0) -> Sphinganine + Tetracosanoyl-CoA in the endoplasmic Reticulum. alkaline ceramidase (ceramide-1), endoplasmic reticulum (EC 3.5.1.23), encoded by COBRAProtein48.
- H2O + Sphinganine 1-phosphate -> Phosphate + Sphinganine in the endoplasmic Reticulum. sphingoid base-phosphate phosphatase (sphinganine 1-phosphatase), endoplasmic reticulum (EC 3.1.3.4, 3.1.3.-), encoded by COBRAProtein68.
- H+ + L-Serine + Palmitoyl-CoA -> CO2 + CoA + 3-Dehydrosphinganine in the cytosol. serine C-palmitoyltransferase (EC 2.3.1.50), encoded by COBRAProtein930 and COBRAProtein931.
- H+ + NADPH + 3-Dehydrosphinganine -> NADP + Sphinganine in the cytosol. 3-Dehydrosphinganine reductase (EC 1.1.1.102), encoded by COBRAProtein636.

Subsystem: Sphingolipid Metabolism